Pathway: UMP biosynthesis via salvage pathway
Organism: Staphylococcus aureus (strain USA300 / TCH1516)

Class: Pyrimidine metabolism

Sub-pathway: UMP from uracil
Step 1 of 1: Uracil phosphoribosyltransferase, gene upp (USA300HOU_2102), UniProt A8YY79, EC 2.4.2.9
  UMP + diphosphate = 5-phospho-alpha-D-ribose 1-diphosphate + uracil [RHEA:13017]
  Cofactors: Mg(2+)
  Regulation: Allosterically activated by GTP.
  Function: Catalyzes the conversion of uracil and 5-phospho-alpha-D-ribose 1-diphosphate (PRPP) to UMP and diphosphate.
  Evidence for the pathway: by sequence model

Sub-pathway: UMP from uridine
Step 1 of 1: Uridine kinase, gene udk (USA300HOU_1611), UniProt A8Z4E9, EC 2.7.1.48
  uridine + ATP = UMP + ADP + H(+) [RHEA:16825]
  cytidine + ATP = CMP + ADP + H(+) [RHEA:24674]
  Location: Cytoplasm
  Evidence for the pathway: by sequence model
